MRP35 (SGD:S000005066)
GO-CAM causal activity model. Organism: Saccharomyces cerevisiae S288C.

Annotated activities:
- MRP35 acts in mitochondrial translation [curator inference: PMID 24675956]
- MRP35 has structural constituent of ribosome [direct assay: PMID 24675956]
Other statements:
- MRP35 (located in mitochondrion) [high throughput direct assay: PMID 14562095]
- MRP35 (part of mitochondrial large ribosomal subunit) [direct assay: PMID 24675956]